Pathway figure: A simplified tumor environment model
Paper: Modulation of stress and immune response by Amblyomin-X results in tumor cell death in a horse melanoma model. Flavio Lichtenstein, et al. Sci Rep. 2020;10:6388. PMC7156751, F7
Candidate Homo sapiens genes, from OCR of the figure and alias matching: IL4R, TLR2, TLR4, STAT2, IRF7, IL18, IL6, CXCL1, CXCL10, SOCS3, STAT3, STAT1, IL1B

Caption: Schematic overview of a simplified tumor environment model. Melanoma, Macrophage, and Fibroblast (stroma) are possibly the main cells interacting through cytokines, exosomes, and other signaling proteins. Herein, we postulate that some Melanoma cells enter in ER-stress state because Amblyomin-X was internalized, next mitochondria stress and cytoskeleton remodeling occur, and finally, apoptosis and survival duel are the final outcomes. Concomitant, IIS pathways are activated in melanoma cells, first by the RLR responses, possibly sensing RNA molecules originating from fibroblast exosomes or being transcribed from endogenous retroviral elements. IFN type I and NOXA transcriptions were not seen, but many cytokines (IL1β, IL-6, IL-8, IL12, IP10, and TNF-α) were DEGs, and their proteins were likely to have been produced and released to extracellular medium. Many macrophage signaling pathways were enriched, and their transcribed cytokines are IL1β, IL-6, IL-8, CCL2, CXCL1, CXCL10 (IP10), and TNF-α, all DEGs. Possibly the production of some of these proteins results in M1 and M2 polarization, since STAT1, STAT3, and SOCS3 were also DEGs. These macrophage cytokine releases should lead to many processes, including a crosstalk to Fibroblast, but mainly, the feedback to RLR pathway and the inflammatory response, see text. All these inferences were made according to Metacore algorithms, references, and database.
